Butylscopolammonium Bromide
Homo sapiens, Comparative Toxicogenomics Database, MeSH D002086

Interactions in context:
- Butylscopolammonium Bromide inhibits the reaction [SLC22A2 protein results in increased uptake of 4-(4-dimethylaminostyryl)-1-methylpyridinium] (PMID 21599003)
